Class: G protein-coupled receptor

Ligands:
- CART(55-102) [CARTPT] (binding; rat; PMID 38077141)

Target: GPR161
Family: Class A Orphans with no pharmacology
Genes: human GPR161; mouse Gpr161; rat Gpr161